Regulon: HrcA regulon
Species: Bifidobacterium gallicum DSM 20093
Database: RegPrecise 3
Biological process: Heat shock response
Effector: Heat shock
Regulator family: HrcA
Regulator locus tag: BIFGAL_01682
Regulog: HrcA - Bifidobacteriaceae
Regulator type: Transcription factor
Regulation mode: repressor
Size: 4 genes in 3 operons
Method: comparative genomics reconstruction; positions are relative to the first gene's start codon

Regulated operons:
- groL. Sites: TTGGCACTCGACCAAGGAGAGTGCTAA at -134 (score 7); TTAGCACTCGAGGCGTGAGAGTGATAA at -98 (score 7.1). Genes: groL (BIFGAL_01875): Heat shock protein 60 family chaperone GroEL.
- groS. Site: TTAGCACTCGAATTGGCAGAGTGCTAA at -167 (score 7.2). Genes: groS (BIFGAL_00768): Heat shock protein 60 family co-chaperone GroES.
- hrcA-dnaJ. Site: TTAGCACTCTGGCGCCAAGAGTGCTAA at -274 (score 7.4). Genes: hrcA (BIFGAL_01682): Heat-inducible transcription repressor HrcA; dnaJ (BIFGAL_01681): Chaperone protein DnaJ.
